UMP biosynthesis via de novo pathway in Rhizorhabdus wittichii (strain DSM 6014 / CCUG 31198 / JCM 15750 / NBRC 105917 / EY 4224 / RW1) (Sphingomonas wittichii)

Class: Pyrimidine metabolism

Sub-pathway: (S)-dihydroorotate from bicarbonate
Step 2 of 3: Aspartate carbamoyltransferase catalytic subunit, gene pyrB (Swit_0602), UniProt A5V3V4, EC 2.1.3.2
  carbamoyl phosphate + L-aspartate = N-carbamoyl-L-aspartate + phosphate + H(+) [RHEA:20013]
  Evidence for the pathway: by sequence model

Sub-pathway: UMP from orotate
Step 1 of 2: Orotate phosphoribosyltransferase, gene pyrE (Swit_3874), UniProt A5VD53, EC 2.4.2.10
  orotidine 5'-phosphate + diphosphate = orotate + 5-phospho-alpha-D-ribose 1-diphosphate [RHEA:10380]
  Cofactors: Mg(2+)
  Evidence for the pathway: by sequence model
